Reaction: CMP + Alpha-N-acetylneuraminosyl-(2->3)-beta-D-galactosyl-(1->4)-beta-D-glucosylceramide(1-) = CMP-N-acetyl-beta-neuraminate + Galactosyl glucosyl ceramide
Not balanced or not checked.
Compounds:
- CMP (MNXM1103302; chebi:60377), C9H12N3O8P, charge -2, SMILES NC1=NC(=O)N([C@@H]2O[C@H](COP(=O)([O-])[O-])[C@@H](O)[C@H]2O)C=C1
- Alpha-N-acetylneuraminosyl-(2->3)-beta-D-galactosyl-(1->4)-beta-D-glucosylceramide(1-) (MNXM163732; biggM:gm3_cho)
- CMP-N-acetyl-beta-neuraminate (MNXM1103953; chebi:57812), C20H29N4O16P, charge -2, SMILES CC(=O)N[C@H]1[C@H]([C@H](O)[C@H](O)CO)O[C@](OP(=O)([O-])OC[C@H]2O[C@@H](N3C=CC(N)=NC3=O)[C@H](O)[C@@H]2O)(C(=O)[O-])C[C@@H]1O
- Galactosyl glucosyl ceramide (MNXM162474; biggM:galgluside_cho)

The same reaction in each source database:
- BiGG: H+ + CMP C9H12N3O8P + Alpha-N-acetylneuraminosyl-(2->3)-beta-D-galactosyl-(1->4)-beta-D-glucosylceramide(1-); GM3 = CMP-N-acetylneuraminate + Galactosyl glucosyl ceramide

Names: Lactosylceramide alpha-2,3-sialyltransferase, Golgi apparatus

Source identifiers: BiGG SIAT9g_cho
MetaNetX MNXR104392
